Glycolysis, pentose phosphate pathway (PPP), tricarboxylic acid cycle (TCA), and glycolytic inhibition with 2-DG
Glycolytic inhibition by 2-deoxy-d-glucose abolishes both neuronal and network bursts in an in vitro seizure model. Li-Rong Shao, et al. J Neurophysiol. 2017 Jul 1;118(1):103-113. PMC5494374, F1

Glycolysis, pentose phosphate pathway (PPP), tricarboxylic acid cycle (TCA), and glycolytic inhibition with 2-DG. Diagram shows the main steps in glycolysis, its relationship to the PPP and tricarboxylic acid (TCA) cycle, and the action sites of 2-DG. Briefly, glucose enters cytoplasm via glucose transporters (GLUT3 in neurons or GLUT1 in glia), where glycolysis takes place. Glucose is first phosphorylated to glucose-6-P (G-6-P) and then further catalyzed to pyruvate via multiple steps. Pyruvate is the final product of glycolysis, which then enters mitochondria to participate in the TCA cycle for oxidative ATP production. G-6-P also enters the PPP, which generates reduced nicotinamide adenine dinucleotide phosphate (NADPH) and glutathione (GSH) to prevent the cell damage caused by reactive oxygen species (ROS). When 2-DG is present, it competes with glucose for GLUT3/GLUT1 to enter the cell. Once in the cell, 2-DG is phosphorylated to 2-DG-6-P, which is trapped in the cell and cannot be further metabolized. 2-DG-6-P limits G-6-P conversion to F-6-P, which is the main mechanism of glycolytic inhibition by 2-DG.
